Reaction: UDP (MNXM1102128) + Ganglioside GM1 (homo sapiens) (MNXM1103858) = Ganglioside GM2 (homo sapiens) (MNXM1103862) + UDP-alpha-D-galactose (MNXM1104754)
Not balanced or not checked.
Compounds:
- UDP (MNXM1102128; chebi:58223), C9H11N2O12P2, charge -3, SMILES O=C1C=CN([C@@H]2O[C@H](COP(=O)([O-])OP(=O)([O-])[O-])[C@@H](O)[C@H]2O)C(=O)N1
- Ganglioside GM1 (homo sapiens) (MNXM1103858; biggM:gm1_hs), C56H95N3O31*, charge -1, SMILES [*]C(=O)N[C@@H](CO[C@@H]1O[C@H](CO)[C@@H](O[C@@H]2O[C@H](CO)[C@H](O[C@@H]3O[C@H](CO)[C@H](O)[C@H](O[C@@H]4O[C@H](CO)[C@H](O)[C@H](O)[C@H]4O)[C@H]3NC(C)=O)[C@H](O[C@]3(C(=O)[O-])C[C@H](O)[C@@H](NC(C)=O)[C@H]([C@H](O)[C@H](O)CO)O3)[C@H]2O)[C@H](O)[C@H]1O)[C@H](O)/C=C/CCCCCCCCCCCCC
- Ganglioside GM2 (homo sapiens) (MNXM1103862; biggM:gm2_hs), C50H85N3O26*, charge -1, SMILES [*]C(=O)N[C@@H](CO[C@@H]1O[C@H](CO)[C@@H](O[C@@H]2O[C@H](CO)[C@H](O[C@@H]3O[C@H](CO)[C@H](O)[C@H](O)[C@H]3NC(C)=O)[C@H](O[C@]3(C(=O)[O-])C[C@H](O)[C@@H](NC(C)=O)[C@H]([C@H](O)[C@H](O)CO)O3)[C@H]2O)[C@H](O)[C@H]1O)[C@H](O)/C=C/CCCCCCCCCCCCC
- UDP-alpha-D-galactose (MNXM1104754; chebi:66914), C15H22N2O17P2, charge -2, SMILES O=C1C=CN([C@@H]2O[C@H](COP(=O)([O-])OP(=O)([O-])O[C@H]3O[C@H](CO)[C@H](O)[C@H](O)[C@H]3O)[C@@H](O)[C@H]2O)C(=O)N1

The same reaction in each source database:
- BiGG: H+ + Ganglioside GM1 (homo sapiens) + UDP C9H11N2O12P2 = UDPgalactose + Ganglioside GM2 (homo sapiens)
- BiGG: H+ + UDP C9H11N2O12P2 + Ganglioside GM1 (homo sapiens) = UDPgalactose + Ganglioside GM2 (homo sapiens)

Names: Beta-1,3-galactosyltransferase 4; Ganglioside Galactosyltransferase

Source identifiers: BiGG B3GALT42g, BiGG HMR_0829
MetaNetX MNXR189978
